A KEGG ortholog group

[Pathways]
  Biofilm formation - Vibrio cholerae (map05111)

[Functional classification]
  Enzymes > 2. Transferases > 2.7  Transferring phosphorus-containing groups > 2.7.7  Nucleotidyltransferases > 2.7.7.65  this ortholog

This ortholog is diguanylate cyclase.
KEGG ortholog K20956
Symbol: cdgA
EC: 2.7.7.65

[Cross-references]
  COG: COG2199
  GO: 0052621

[References]
  Beyhan S et al. Regulation of rugosity and biofilm formation in Vibrio cholerae: comparison of VpsT and VpsR regulons and epistasis analysis of vpsT, vpsR, and hapR. J Bacteriol 189:388-402 (2007) doi:10.1128/JB.00981-06
